Rapamycin ameliorates inflammatory pain via recovery of autophagy flux mediated by mammalian target of rapamycin (mTOR) signaling pathway in the rat spinal cord
Rapamycin ameliorates inflammatory pain via recovery of autophagy flux mediated by mammalian target of rapamycin (mTOR) signaling pathway in the rat spinal cord. Jiawei Zhang, et al. Int J Immunopathol Pharmacol. 2025;39(NA). PMC11789103, F6

Schematic diagram: Intrathecal rapamycin administration restored the autophagy flux by inhibiting mTOR signaling pathway in spinal cord, and had analgesia and anti-inflammation effect in rats with CFA-induced inflammatory pain

Possible Homo sapiens genes, matched automatically to the figure's text: MTOR, RPS6KB1, RPS6KB2, GTF2H1, SQSTM1, KHDRBS1, NUP62, DCTN4, IL6, IL1B, TNF, LRPAP1
